Caption: Proposed biosynthetic pathway for legiobactin. The biosynthetic pathway is divided into three steps—the production of citrate (A), the production of putrescine (B), and the conjoining of citrate and putrescine to form legiobactin (C). For each enzymatic reaction, the enzyme and gene (open reading frame [ORF]) involved are indicated to the left and right of the vertical arrows, respectively.
Paper: The Legionella pneumophila Siderophore Legiobactin Is a Polycarboxylate That Is Identical in Structure to Rhizoferrin. Denise M. Burnside, et al. Infect Immun. 2015 Oct;83(10):3937-3945. PMC4567642, F7
Pathway figure: Proposed biosynthetic pathway for legiobactin
